Left side:
- (indol-3-yl)acetate [indole-3-acetate]: CHEBI:30854; formula C10H8NO2, charge -1; SMILES O=C([O-])Cc1c[nH]c2ccccc12
- ATP [ATP(4−)]: CHEBI:30616; formula C10H12N5O13P3, charge -4; SMILES Nc1ncnc2c1ncn2[C@@H]1O[C@H](COP(=O)([O-])OP(=O)([O-])OP(=O)([O-])[O-])[C@@H](O)[C@H]1O
- CoA [coenzyme A(4−)]: CHEBI:57287; formula C21H32N7O16P3S, charge -4; SMILES CC(C)(COP(=O)([O-])OP(=O)([O-])OC[C@H]1O[C@@H](n2cnc3c(N)ncnc32)[C@H](O)[C@@H]1OP(=O)([O-])[O-])[C@@H](O)C(=O)NCCC(=O)NCCS
Right side:
- (indol-3-yl)acetyl-CoA [indol-3-ylacetyl-CoA(4−)]: CHEBI:57271; formula C31H39N8O17P3S, charge -4; SMILES CC(C)(COP(=O)([O-])OP(=O)([O-])OC[C@H]1O[C@@H](n2cnc3c(N)ncnc32)[C@H](O)[C@@H]1OP(=O)([O-])[O-])[C@@H](O)C(=O)NCCC(=O)NCCSC(=O)Cc1c[nH]c2ccccc12
- ADP [ADP(3−)]: CHEBI:456216; formula C10H12N5O10P2, charge -3; SMILES Nc1ncnc2c1ncn2[C@@H]1O[C@H](COP(=O)([O-])OP(=O)([O-])[O-])[C@@H](O)[C@H]1O
- phosphate [hydrogenphosphate]: CHEBI:43474; formula HO4P, charge -2; SMILES O=P([O-])([O-])O
Status: approved, chemically balanced.

Enzymes curated in Swiss-Prot (5 proteins, 3 organisms):
- Archaeoglobus fulgidus (strain ATCC 49558 / DSM 4304 / JCM 9628 / NBRC 100126 / VC-16): AF_1938, Acyl-CoA synthetase [ADP-forming] II (O28341; experimental; PMID:11790732)
- Pyrococcus furiosus (strain ATCC 43587 / DSM 3638 / JCM 8422 / Vc1): acdBII, Acyl-CoA synthetase [ADP-forming] II subunit beta (Q8TZY8; experimental; PMID:8830684); acdAII, Acyl-CoA synthetase [ADP-forming] II subunit alpha (Q8U3D6; experimental; PMID:8830684)
- Thermococcus kodakarensis (strain ATCC BAA-918 / JCM 12380 / KOD1) (Pyrococcus kodakaraensis (strain KOD1)): TK0139, Acyl-CoA synthetase [ADP-forming] II subunit alpha (Q5JFH7; experimental; PMID:17640871); TK0943, Acyl-CoA synthetase [ADP-forming] subunit beta (Q5JIA9; experimental; PMID:17640871)

Literature: PMID:8830684

These participants make up RHEA:87559: (indol-3-yl)acetate + ATP + CoA = (indol-3-yl)acetyl-CoA + ADP + phosphate
